Automatic matches of the figure's words to Homo sapiens gene names (unchecked): JAK2, SHE, PREX1, DOCK2, RHOH, CRK

Caption: Diagram of the chemokine signaling pathway significantly enriched in differentially expressed genes.
Paper: Integrated strategy of differentially expressed genes associated with ulcerative colitis. Juerong Feng, et al. Mol Med Rep. 2017 Nov;16(5):7479-7489. PMC5865879, F1
Pathway figure: Chemokine signaling pathway significantly enriched in differentially expressed genes
